EC 4.4.1.1: cystathionine gamma-lyase (BRENDA) (part 3 of 9)
Reaction: 2-aminobut-2-enoate = 2-iminobutanoate

Substrates and products (continued):
- L-cystine + 2 H2O -> 2 NH3 + 2 pyruvate + 2 hydrogen sulfide; Streptococcus anginosus [Yoshida 2002b]
- L-cystine + H2O -> L-thiocysteine + pyruvate + NH3; Mus musculus, Homo sapiens [Mancardi 2009, Chiku 2009]
- L-cystine + H2O -> NH3 + ?; Limosilactobacillus reuteri [De Angelis 2002]
- L-cystine + H2O -> NH3 + ? (133% of activity compared to cystathionine); Lactococcus lactis [Dobric 2000]
- L-cystine + H2O -> NH3 + pyruvate + L-thiocysteine; Aspergillus nidulans, Limosilactobacillus reuteri, Limosilactobacillus reuteri BR11 [Wrobel 2008, Lo 2009]
- L-cystine + H2O -> thiocysteine + pyruvate + NH3; Neurospora sp. [Flavin 1964]
- L-cystine -> ? (alpha,beta-elimination); Rattus norvegicus, Streptomyces phaeochromogenes [Braunstein 1984, Nagasawa 1984]
- L-cystine -> ? (alpha,gamma-elimination); Streptomyces phaeochromogenes [Nagasawa 1984]
- L-djenkolic acid + H2O -> NH3 + ?; Limosilactobacillus reuteri [De Angelis 2002]
- L-djenkolic acid + H2O -> NH3 + ? (24% of activity compared to cystathionine); Lactococcus lactis [Dobric 2000]
- L-homocysteine + H2O -> H2S + ?; Mus musculus [Tyagi 2010]
- L-homocysteine + H2O -> NH3 + 2-oxobutanoate + H2S; Homo sapiens [Chiku 2009]
- L-homocysteine + L-cysteine -> L-cystathionine + H2S; Homo sapiens [Chiku 2009]
- L-homocysteine + L-homocysteine -> L-homolanthionine + H2S; Homo sapiens [Chiku 2009, Stipanuk 2010]
- L-homocysteine -> ?; Limosilactobacillus fermentum, Homo sapiens [Smacchi 1998, Zhu 2008]
- L-homocystine -> ?; Neurospora sp. [Flavin 1971, Flavin 1964]
- L-homoserine + 2-mercaptoethanol -> S-hydroxyethyl-L-homocysteine (8% of the activity with L-homocysteine and L-Cys); Streptomyces phaeochromogenes [Kanzaki 1987]
- L-homoserine + 2-mercaptopropionate -> S-methylcarboxymethyl-L-homocysteine; Rattus norvegicus, Streptomyces phaeochromogenes [Kanzaki 1987, Kanzaki 1986]
- L-homoserine + 2-mercaptopropionate -> S-methylcarboxymethyl-L-homocysteine (73% of the activity with L-homocysteine and L-Cys); Streptomyces phaeochromogenes [Kanzaki 1987]
- L-homoserine + 2-mercaptopropionate -> S-methylcarboxymethyl-L-homocysteine (gamma-replacement reaction); Streptomyces phaeochromogenes [Nagasawa 1987, Kanzaki 1987]
- L-homoserine + 3-mercaptopropionate -> S-carboxyethyl-L-homocysteine; Rattus norvegicus, Streptomyces phaeochromogenes [Kanzaki 1987, Kanzaki 1986]
- L-homoserine + 3-mercaptopropionate -> S-carboxyethyl-L-homocysteine (187% of the activity with L-homocysteine and L-Cys); Streptomyces phaeochromogenes [Kanzaki 1987]
- L-homoserine + 3-mercaptopropionate -> S-carboxyethyl-L-homocysteine (gamma-replacement reaction); Streptomyces phaeochromogenes [Nagasawa 1987, Kanzaki 1987]
- L-homoserine + 4-mercaptobutanoate -> S-carboxy-n-propyl-L-homocysteine (14% of the activity with L-homocysteine and L-Cys); Streptomyces phaeochromogenes [Kanzaki 1987]
- L-homoserine + D-homocysteine -> meso-homolanthionine; Rattus norvegicus, Streptomyces phaeochromogenes [Kanzaki 1987, Kanzaki 1986]
- L-homoserine + D-homocysteine -> meso-homolanthionine (gamma-replacement reaction, 368% of the activity with L-homocysteine and L-Cys); Streptomyces phaeochromogenes [Kanzaki 1987]
- L-homoserine + H2O -> 2-oxobutanoate + NH3 + H2O; Mus musculus, Rattus norvegicus, Homo sapiens [Mancardi 2009, Zhong 2009, Singh 2009]
- L-homoserine + H2O -> H2O + NH3 + 2-oxobutanoate; Homo sapiens [Chiku 2009]
- L-homoserine + H2O -> NH3 + ?; Saccharomyces cerevisiae [Yamagata 2003]
- L-homoserine + L-Cys -> L-cystathionine; Streptomyces phaeochromogenes [Nagasawa 1987, Kanzaki 1987, Yamada 1984]
- L-homoserine + L-homocysteine -> L-homolanthionine; Rattus norvegicus, Streptomyces phaeochromogenes [Kanzaki 1987, Kanzaki 1986]
- L-homoserine + L-homocysteine -> L-homolanthionine (gamma-replacement reaction, 314% of the activity with L-homocysteine and L-Cys); Streptomyces phaeochromogenes [Kanzaki 1987]
- L-homoserine + thioglycerol -> S-(2,3-dihydroxypropyl)-L-homocysteine (5% of the activity with L-homocysteine and L-Cys); Streptomyces phaeochromogenes [Kanzaki 1987]
- L-homoserine + thioglycolate -> S-carboxymethyl-L-homocysteine; Rattus norvegicus [Kanzaki 1987]
- L-homoserine + thioglycolate -> S-carboxymethyl-L-homocysteine (gamma-replacement reaction, 69% of the activity with L-homocysteine and L-Cys); Streptomyces phaeochromogenes [Kanzaki 1987]
- L-homoserine -> ?; Neurospora sp., Streptomyces phaeochromogenes, Limosilactobacillus fermentum [Flavin 1971, Flavin 1964, Yamada 1984, Smacchi 1998]
- L-homoserine -> ? (alpha,gamma-elimination); Streptomyces phaeochromogenes [Nagasawa 1987, Nagasawa 1984]
- L-homoserine -> ? (beta,gamma-elimination); Rattus norvegicus [Braunstein 1984]
- L-Met -> methanethiol + ?; Limosilactobacillus fermentum [Smacchi 1998]
- L-Met -> methanethiol + ? (alpha,gamma-elimination); Lactococcus lactis [Bruinenberg 1997]
- L-methionine + H2O -> NH3 + ?; Limosilactobacillus reuteri, Streptococcus anginosus [De Angelis 2002, Yoshida 2002b]
- L-serine + H2O -> NH3 + ?; Limosilactobacillus reuteri [De Angelis 2002]
- lanthionine + H2O -> NH3 + ? (131% of activity compared to cystathionine); Lactococcus lactis [Dobric 2000]
- Lanthionine -> ?; Neurospora sp., Neurospora sp. ATCC -10816, Limosilactobacillus fermentum, Limosilactobacillus fermentum DT41 [Flavin 1971, Flavin 1964, Smacchi 1998]
- Lanthionine -> ? (DL-lanthionine); Streptomyces phaeochromogenes [Nagasawa 1984]
- Lanthionine -> ? (L-lanthionine); Rattus norvegicus [Matsuo 1958b]
- Lanthionine -> ? (alpha,beta-elimination); Streptomyces phaeochromogenes [Nagasawa 1984]
- Lanthionine -> ? (alpha,gamma-elimination); Streptomyces phaeochromogenes [Nagasawa 1984]
- Lanthionine -> ? (beta,gamma-elimination); Rattus norvegicus [Braunstein 1984]
- Lanthionine -> ? (meso-lanthionine); Rattus norvegicus [Matsuo 1958b]
- meso-cystine -> ?; Neurospora sp., Neurospora sp. ATCC -10816 [Flavin 1971, Flavin 1964]
- mixed disulfide of L-cystine and L-homocystine -> ?; Neurospora sp. [Flavin 1971]
- O-acetyl-L-homoserine + H2O -> NH3 + ?; Saccharomyces cerevisiae [Yamagata 2003]
- O-acetyl-L-homoserine -> ?; Neurospora sp. [Flavin 1971]
- O-acetyl-L-serine + H2O -> acetate + pyruvate + NH3; Saccharomyces cerevisiae [Hopwood 2014]
- O-succinyl-L-homoserine + H2O -> NH3 + ?; Saccharomyces cerevisiae [Yamagata 2003]
- O-succinyl-L-homoserine -> ? (decomposed most rapidly of all the above substrates); Neurospora sp. [Flavin 1971]
- S-(2-aminoethyl)-L-cysteine + H2O -> NH3 + pyruvate + cysteamine; Streptococcus anginosus [Yoshida 2002b]
- S-aminoethyl-L-Cys -> ?; Treponema denticola, Treponema denticola LC-67, Treponema denticola ATCC 35404 [Chu 1999]
- S-methyl-L-Cys -> ?; Neurospora sp. [Flavin 1971]
- S-methyl-L-Cys -> ? (alpha,beta-elimination); Streptomyces phaeochromogenes [Nagasawa 1984]
- S-methyl-L-cysteine + H2O -> NH3 + pyruvate + methyl mercaptan; Streptococcus anginosus [Yoshida 2002b]
- seleno-L-methionine -> methylselenol + 2-oxobutyrate + NH3; Mus musculus [Okuno 2005, Okuno 2006]

Cofactors:
- pyridoxal 5'-phosphate; Limosilactobacillus fermentum, Treponema denticola, Lactococcus lactis, Limosilactobacillus reuteri, Saccharomyces cerevisiae, Mus musculus, Geotrichum candidum, Oncorhynchus mykiss, Danio rerio, Rattus norvegicus, Homo sapiens, Sus scrofa, Lacticaseibacillus casei, Oryctolagus cuniculus, Arabidopsis thaliana, Neurospora crassa, Escherichia coli, Leishmania mexicana, Leishmania major, Cerebratulus marginatus [Smacchi 1998, Chu 1999, Bruinenberg 1997, De Angelis 2002, Yamagata 2004, Ishii 2004, Cellini 2005, Gente 2007, Diwakar 2007, Olson 2008, Feng 2009, Zhu 2008, Chen 2009, Bucci 2008, Monjok 2008, Lo 2009, Sun 2009, Linden 2008, Webb 2008, Wu 2009, Kulkarni 2009, Lee 2008, Cao 2010, Farsi 2009, Li 2010]
- pyridoxal 5'-phosphate; further papers [Mancardi 2009, Ohia 2010, Martin 2010, Tripatara 2009, Li 2009, Irmler 2009, Nishimura 2009, Chiku 2009, Singh 2009, Elsey 2010, Wang 2009, Stipanuk 2010, Huang 2009, Gadalla 2010, Xia 2009, Srilatha 2009, Kang 2009, Kraus 2009, Perna 2009, Lee 2009b, Tyagi 2010, Kandil 2010, d’Emmanuele di Villa Bianca 2009, Taniguchi 2009, Jin 2011]
- pyridoxal 5'-phosphate; further papers [Hopwood 2014, Reveal 2012, Asimakopoulou 2013, Manna 2014, Giordana 2014, Chernyshev 2014, Araki 2023]
- pyridoxal 5'-phosphate (1 molecule per subunit); Saccharomyces cerevisiae [Messerschmidt 2003]
- pyridoxal 5'-phosphate (2 molecules per subunit); Saccharomyces cerevisiae [Yamagata 2003]
- pyridoxal 5'-phosphate (Km value 0.003 mM); Saccharomyces cerevisiae [Yamagata 2002]
- pyridoxal 5'-phosphate (a salt bridge between the phosphate of cofactor pyridoxal 5'-phosphate and residue R62 plays an important role in catalyzing beta- and gamma-eliminations); Homo sapiens [Yan 2017]
- pyridoxal 5'-phosphate (coenzyme); Neurospora sp., Rattus norvegicus [Flavin 1971, Silverman 1976]
- pyridoxal 5'-phosphate (contains 4 mol of pyridoxal 5'-phosphate per mol of enzyme); Rattus norvegicus, Streptomyces phaeochromogenes [Braunstein 1984, Nagasawa 1987, Nagasawa 1984]
- pyridoxal 5'-phosphate (dependent on); Rattus norvegicus [Zhong 2009]
- pyridoxal 5'-phosphate (enzyme binds 2 mol per dimer); Treponema denticola [Cellini 2004]
- pyridoxal 5'-phosphate (presence of cofactor increases the thermal stability); Toxoplasma gondii [Maresi 2018]
- pyridoxal 5'-phosphate (required); Neurospora sp. [Flavin 1964]
- pyridoxal 5'-phosphate (residues K212 and Y114 are involved in binding); Homo sapiens [Huang 2009]
- pyridoxal 5'-phosphate (the epsilon-NH2 group of the active-site Lys forms a Schiff base with pyridoxal 5'phosphate. The enzyme contains the sequence -Ser-X-X-Lys(pyridoxal-5'-phosphate)); Rattus norvegicus [Fearon 1982]

Metals and ions:
- Ca2+ (Ca2+ promotes activation of CSE, H2S production by CSE is a Ca2+-dependent phenomenon); Homo sapiens [Bauer 2010]
- Cd2+; Rhodopseudomonas palustris [Bai 2008b]
- Cd2+ (activities of cysteine desulfhydrase in strains grown in the presence of 10 and 20 mg/l of cadmium are higher than in the control, while the activities in the presence of 30 and 40 mg/l of cadmium are lower than in the control); Cereibacter sphaeroides [Bai 2008a]
- HgCl2 (a potent irreversible enzyme inhibitor, but HgCl2 is also a strong inactivator of cystathionine gamma-lyase); Rattus norvegicus [Bridges 2012]

Activators (+):
- NO increases the production of hydrogen sulphide in fetal membranes. Presence of 10 mM L-cysteine increases H2S production rate. Low oxygen levels increases H2S production rates; Rattus norvegicus [Patel 2009]
- cystathionine gamma-lyase encoded by CYS3 is induced by sulfur starvation; Saccharomyces cerevisiae [Hiraishi 2008]
- enzyme is stimulated by preincubation with Cys; Cucumis sativus, Cucurbita pepo [Rennenberg 1983]
- glucose (10 or 20 mM) increases the cystathionine-gamma-lyase expression in the beta-cells; Mus musculus [Kaneko 2009]
- presence of 10 mM L-cysteine increases H2S production rate. Low oxygen levels increases H2S production rates; Homo sapiens [Patel 2009]
- testosterone incubation of rat aorta does not change CSE expression. Testosterone modulates H2S levels by increasing the enzymatic conversion of L-cysteine to H2S; Rattus norvegicus [Bucci 2008]
- (S)-propargyl-cysteine ((S)-propargyl-cysteine increases CSE activity by 1.6fold in myocardial infarction rats); Rattus norvegicus [Wang 2009]
- 2-mercaptoethanol (increases activity); Treponema denticola [Chu 1999]
- calcium-calmodulin (catalytic activity of pure CSE is increased more than 2fold by calcium and calmodulin, but not by either substance alone); Mus musculus [Yang 2008]
- CYS3 (a bZIP transcriptional activator, is the key regulator and necessary for regulation expression of the sulfur-related genes, binds on a consensus sequence for CYS3 binding); Neurospora crassa [Reveal 2012]
- L-cysteine (low concentration of cellular cysteine leads to elevation of cystathionine gamma-lyase); Aspergillus nidulans [Wrobel 2008]

References:
[Braunstein 1984] Braunstein, A.E.; Goryachenkova, E.V. The beta-replacement-specific pyridoxal-P-dependent lyases (1984), Adv. Enzymol. Relat. Areas Mol. Biol., 56, 1-89.
[Nagasawa 1987] Nagasawa, T.; Kanzaki, H.; Yamada, H. Cystathionine gamma-lyase from Streptomyces phaeochromogenes (1987), Methods Enzymol., 143, 486-492.
[Flavin 1971] Flavin, M.; Slaughter, C. gamma-Cystathionase (Neurospora) (1971), Methods Enzymol., 17B, 433-439.
[Kanzaki 1987] Kanzaki, H.; Nagasawa, T.; Yamada, H. Insight into the active site of Streptomyces cystathionine gamma-lyase based on the results of studies on its substrate specificity (1987), Biochim. Biophys. Acta, 913, 45-50.
[Fearon 1982] Fearon, C.W.; Rodkey, J.A.; Abeles, R.H. Identification of the active-site residue of gamma-cystathionase labeled by the suicide inactivator beta, beta, beta-trifluoroalanine (1982), Biochemistry, 21, 3790-3794.
[Silverman 1976] Silverman, R.B.; Abeles, R.H. Inactivation of pyridoxal phosphate dependent enzymes by mono- and polyhaloalanines (1976), Biochemistry, 15, 4718-4723.
[Flavin 1964] Flavin, M.; Segal, A. Purification and properties of the cystathionine gamma-cleavage enzyme of Neurospora (1964), J. Biol. Chem., 239, 2220-2227.
[Matsuo 1958b] Matsuo, Y.; Greenberg, D.M. A crystalline enzyme that cleaves homoserine and cystathionine (1958), J. Biol. Chem., 234, 516-519.
[Rennenberg 1983] Rennenberg, H. Cysteine desulfhydrase activity in cucurbit plants: stimulation by preincubation with L- or D-cysteine (1983), Phytochemistry, 22, 1557-1560.
[Yamada 1984] Yamada, H.; Kanzaki, H.; Nagasawa, T. Synthesis of L-cystathionine by the gamma-replacement reaction of cystathionine gamma-lyase from Streptomyces phaeochromogenes (1984), J. Biotechnol., 1, 205-217.
[Kanzaki 1986] Kanzaki, H.; Kobayashi, M.; Nagasawa, T.; Yamada, H. Synthesis of S-substituted L-homocysteine derivatives by cystathionine gamma-lyase of Streptomyces phaeochromogenes (1986), Agric. Biol. Chem., 50, 391-397.
[Smacchi 1998] Smacchi, E.; Gobbetti, M. Purification and characterization of cystathionine gamma-lyase from Lactobacillus fermentum DT41 (1998), FEMS Microbiol. Lett., 166, 197-202.
[Chu 1999] Chu, L.; Ebersole, J.L.; Kurzban, G.P.; Holt, S.C. Cystalysin, a 46-kDa L-cysteine desulfhydrase from Treponema denticola: biochemical and biophysical characterization (1999), Clin. Infect. Dis., 28, 442-450.
[Bruinenberg 1997] Bruinenberg, P.G.; de Roo, G.; Limsowtin, G.K.Y. Purification and characterization of cystathionine gamma-lyase from Lactococcus lactis subsp. cremonis SK11: possible role in flavor compound formation during cheese maturation (1997), Appl. Environ. Microbiol., 63, 561-566.
[Nagasawa 1984] Nagasawa, T.; Kanzaki, H.; Yamada, H. Cystathionine gamma-lyase of Streptomyces phaeochromogenes. The occurrence of cystathionine gamma-lyase in filamentous bacteria and its purification and characterization (1984), J. Biol. Chem., 259, 10393-10403.
[Messerschmidt 2003] Messerschmidt, A.; Worbs, M.; Steegborn, C.; Wahl, M.C.; Huber, R.; Laber, B.; Clausen, T. Determinants of enzymatic specificity in the Cys-Met-metabolism PLP-dependent enzymes family: crystal structure of cystathionine gamma-lyase from yeast and intrafamiliar structure comparison (2003), Biol. Chem., 384, 373-386.
[Yamagata 2002] Yamagata, S.; Isaji, M.; Yamane, T.; Iwama, T. Substrate inhibition of L-cysteine alpha,beta-elimination reaction catalyzed by L-cystathionine gamma-lyase of Saccharomyces cerevisiae (2002), Biosci. Biotechnol. Biochem., 66, 2706-2709.
[Dobric 2000] Dobric, N.; Limsowtin, G.K.; Hillier, A.J.; Dudman, N.P.; Davidson, B.E. Identification and characterization of a cystathionine beta/gamma-lyase from Lactococcus lactis ssp. cremoris MG1363 (2000), FEMS Microbiol. Lett., 182, 249-254.
[Yamagata 2003] Yamagata, S.; Yasugahira, T.; Okuda, Y.; Iwama, T. Conversion of the aminocrotonate intermediate limits the rate of gamma-elimination reaction catalyzed by L-cystathionine gamma-lyase of the yeast Saccharomyces cerevisiae (2003), J. Biochem., 134, 607-613.
[De Angelis 2002] De Angelis, M.; Curtin, A.C.; McSweeney, P.L.; Faccia, M.; Gobbetti, M. Lactobacillus reuteri DSM 20016: purification and characterization of a cystathionine gamma-lyase and use as adjunct starter in cheesemaking (2002), J. Dairy Res., 69, 255-267.
[Yoshida 2002b] Yoshida, Y.; Nakano, Y.; Amano, A.; Yoshimura, M.; Fukamachi, H.; Oho, T.; Koga, T. lcd from Streptococcus anginosus encodes a C-S lyase with alpha,beta-elimination activity that degrades L-cysteine (2002), Microbiology, 148, 3961-3970.
[Yamagata 2004] Yamagata, S.; Akamatsu, T.; Iwama, T. Immobilization of Saccharomyces cerevisiae cystathionine gamma-lyase and application of the product to cystathionine synthesis (2004), Appl. Environ. Microbiol., 70, 3766-3768.
[Ishii 2004] Ishii, I.; Akahoshi, N.; Yu, X.N.; Kobayashi, Y.; Namekata, K.; Komaki, G.; Kimura, H. Murine cystathionine gamma-lyase: complete cDNA and genomic sequences, promoter activity, tissue distribution and developmental expression (2004), Biochem. J., 381, 113-123.
[Cellini 2005] Cellini, B.; Bertoldi, M.; Montioli, R.; Borri Voltattorni, C. Probing the role of Tyr 64 of Treponema denticola cystalysin by site-directed mutagenesis and kinetic studies (2005), Biochemistry, 44, 13970-13980.
[Okuno 2005] Okuno, T.; Motobayashi, S.; Ueno, H.; Nakamuro, K. Identification of mouse selenomethionine alpha,gamma-elimination enzyme: cystathionine gamma-lyase catalyzes its reaction to generate methylselenol (2005), Biol. Trace Elem. Res., 108, 245-257.
[Okuno 2006] Okuno, T.; Ueno, H.; Nakamuro, K. Cystathionine gamma-lyase contributes to selenomethionine detoxification and cytosolic glutathione peroxidase biosynthesis in mouse liver (2006), Biol. Trace Elem. Res., 109, 155-171.
[Cellini 2004] Cellini, B.; Bertoldi, M.; Paiardini, A.; D'Aguanno, S.; Voltattorni, C.B. Site-directed mutagenesis provides insight into racemization and transamination of alanine catalyzed by Treponema denticola cystalysin (2004), J. Biol. Chem., 279, 36898-36905.
[Gente 2007] Gente, S.; La Carbona, S.; Gueguen, M. Levels of cystathionine gamma lyase production by Geotrichum candidum in synthetic media and correlation with the presence of sulphur flavours in cheese (2007), Int. J. Food Microbiol., 114, 136-142.
[Diwakar 2007] Diwakar, L.; Ravindranath, V. Inhibition of cystathionine-gamma-lyase leads to loss of glutathione and aggravation of mitochondrial dysfunction mediated by excitatory amino acid in the CNS (2007), Neurochem. Int., 50, 418-426.
[Olson 2008] Olson, K.R.; Healy, M.J.; Qin, Z.; Skovgaard, N.; Vulesevic, B.; Duff, D.W.; Whitfield, N.L.; Yang, G.; Wang, R.; Perry, S.F. Hydrogen sulfide as an oxygen sensor in trout gill chemoreceptors (2008), Am. J. Physiol. Regul. Integr. Comp. Physiol., 295, R669-R680.
[Wrobel 2008] Wrobel, M.; Lewandowska, I.; Bronowicka-Adamska, P.; Paszewski, A. The level of sulfane sulfur in the fungus Aspergillus nidulans wild type and mutant strains (2008), Amino Acids, 37, 565-571.
[Feng 2009] Feng, X.; Chen, Y.; Zhao, J.; Tang, C.; Jiang, Z.; Geng, B. Hydrogen sulfide from adipose tissue is a novel insulin resistance regulator (2009), Biochem. Biophys. Res. Commun., 380, 153-159.
[Zhu 2008] Zhu, W.; Lin, A.; Banerjee, R. Kinetic properties of polymorphic variants and pathogenic mutants in human cystathionine gamma-lyase (2008), Biochemistry, 47, 6226-6232.
[Bai 2008a] Bai, H.J.; Zhang, Z.M.; Yang, G.E.; Li, B.Z. Bioremediation of cadmium by growing Rhodobacter sphaeroides: kinetic characteristic and mechanism studies (2008), Biores. Technol., 99, 7716-7722.
[Bai 2008b] Bai, H.J.; Zhang, Z.M.; Guo, Y.; Yang, G.E. Biosynthesis of cadmium sulfide nanoparticles by photosynthetic bacteria Rhodopseudomonas palustris (2008), Colloids Surf. B Biointerfaces, 70, 142-146.
[Hiraishi 2008] Hiraishi, H.; Miyake, T.; Ono, B. Transcriptional regulation of Saccharomyces cerevisiae CYS3 encoding cystathionine gamma-lyase (2008), Curr. Genet., 53, 225-234.
[Chen 2009] Chen, Y.H.; Wu, R.; Geng, B.; Qi, Y.F.; Wang, P.P.; Yao, W.Z.; Tang, C.S. Endogenous hydrogen sulfide reduces airway inflammation and remodeling in a rat model of asthma (2009), Cytokine, 45, 117-123.
[Bucci 2008] Bucci, M.; Mirone, V.; Di Lorenzo, A.; Vellecco, V.; Roviezzo, F.; Brancaleone, V.; Ciro, I.; Cirino, G. Hydrogen Sulphide Is Involved in Testosterone Vascular Effect (2008), Eur. Urol., 56, 378-383.
[Monjok 2008] Monjok, E.M.; Kulkarni, K.H.; Kouamou, G.; McKoy, M.; Opere, C.A.; Bongmba, O.N.; Njie, Y.F.; Ohia, S.E. Inhibitory action of hydrogen sulfide on muscarinic receptor-induced contraction of isolated porcine irides (2008), Exp. Eye Res., 87, 612-616.
[Kaneko 2009] Kaneko, Y.; Kimura, T.; Taniguchi, S.; Souma, M.; Kojima, Y.; Kimura, Y.; Kimura, H.; Niki, I. Glucose-induced production of hydrogen sulfide may protect the pancreatic beta-cells from apoptotic cell death by high glucose (2009), FEBS Lett., 583, 377-382.
[Lo 2009] Lo, R.; Turner, M.S.; Barry, D.G.; Sreekumar, R.; Walsh, T.P.; Giffard, P.M. Cystathionine {gamma}-lyase is a component of cystine-mediated oxidative defense in Lactobacillus reuteri BR11 (2009), J. Bacteriol., 191, 1827-1837.
[Sun 2009] Sun, Q.; Collins, R.; Huang, S.; Holmberg-Schiavone, L.; Anand, G.S.; Tan, C.H.; van-den-Berg, S.; Deng, L.W.; Moore, P.K.; Karlberg, T.; Sivaraman, J. Structural basis for the inhibition mechanism of human cystathionine {gamma}-lyase, an enzyme responsible for the production of H2S (2009), J. Biol. Chem., 284, 3076-3085.
[Linden 2008] Linden, D.R.; Sha, L.; Mazzone, A.; Stoltz, G.J.; Bernard, C.E.; Furne, J.K.; Levitt, M.D.; Farrugia, G.; Szurszewski, J.H. Production of the gaseous signal molecule hydrogen sulfide in mouse tissues (2008), J. Neurochem., 106, 1577-1585.
[Webb 2008] Webb, G.D.; Lim, L.H.; Oh, V.M.; Yeo, S.B.; Cheong, Y.P.; Ali, M.Y.; El Oakley, R.; Lee, C.N.; Wong, P.S.; Caleb, M.G.; Salto-Tellez, M.; Bhatia, M.; Chan, E.S.; Taylor, E.A.; Moore, P.K. Contractile and vasorelaxant effects of hydrogen sulfide and its biosynthesis in the human internal mammary artery (2008), J. Pharmacol. Exp. Ther., 324, 876-882.
[Wu 2009] Wu, L.; Yang, W.; Jia, X.; Yang, G.; Duridanova, D.; Cao, K.; Wang, R. Pancreatic islet overproduction of H2S and suppressed insulin release in Zucker diabetic rats (2009), Lab. Invest., 89, 59-67.
[Kulkarni 2009] Kulkarni, K.H.; Monjok, E.M.; Zeyssig, R.; Kouamou, G.; Bongmba, O.N.; Opere, C.A.; Njie, Y.F.; Ohia, S.E. Effect of hydrogen sulfide on sympathetic neurotransmission and catecholamine levels in isolated porcine iris-ciliary body (2009), Neurochem. Res., 34, 400-406.
[Lee 2008] Lee, A.T.; Shah, J.J.; Li, L.; Cheng, Y.; Moore, P.K.; Khanna, S. A nociceptive-intensity-dependent role for hydrogen sulphide in the formalin model of persistent inflammatory pain (2008), Neuroscience, 152, 89-96.
[Patel 2009] Patel, P.; Vatish, M.; Heptinstall, J.; Wang, R.; Carson, R.J. The endogenous production of hydrogen sulphide in intrauterine tissues (2009), Reprod. Biol. Endocrinol., 7, 10.
[Yang 2008] Yang, G.; Wu, L.; Jiang, B.; Yang, W.; Qi, J.; Cao, K.; Meng, Q.; Mustafa, A.K.; Mu, W.; Zhang, S.; Snyder, S.H.; Wang, R. H2S as a physiologic vasorelaxant: hypertension in mice with deletion of cystathionine gamma-lyase (2008), Science, 322, 587-590.
[Cao 2010] Cao, Q.; Zhang, L.; Yang, G.; Xu, C.; Wang, R. Butyrate-stimulated H2S production in colon cancer cells (2010), Antioxid. Redox Signal., 12, 1101-1109.
[Farsi 2009] Farsi, A.; Lodha, P.H.; Skanes, J.E.; Los, H.; Kalidindi, N.; Aitken, S.M. Interconversion of a pair of active-site residues in Escherichia coli cystathionine gamma-synthase, E. coli cystathionine beta-lyase, and Saccharomyces cerevisiae cystathionine gamma-lyase and development of tools for the investigation of their mechanisms (2009), Biochem. Cell Biol., 87, 445-457.
[Li 2010] Li, Q.; Sun. B.; Wang, X.; Jin, Z.; Zhou, Y.; Dong, L.; Jiang, L.H.; Rong, W. A crucial role for hydrogen sulfide in oxygen sensing via modulating large conductance calcium-activated potassium channels (2010), Antioxid. Redox Signal., 12, 1179-1189.
[Bauer 2010] Bauer, C.C.; Boyle, J.P.; Porter, K.E., Peers, C. Modulation of Ca2+ signalling in human vascular endothelial cells by hydrogen sulfide (2010), Atherosclerosis, 209, 374-380.
[Mancardi 2009] Mancardi, D.; Penna, C.; Merlino, A.; Del Soldato, P.; Wink, D.A.; Pagliaro, P. Physiological and pharmacological features of the novel gasotransmitter: hydrogen sulfide (2009), Biochim. Biophys. Acta, 87, 864-872.
[Zhong 2009] Zhong, G.Z.; Yang, X.C.; Jia, L.P.; Chen, F.R.; Cui, M.. Inhibition of the cystathionine-gamma-lyase/hydrogen sulfide pathway in rat vascular smooth muscle cells by cobalt-60 gamma radiation (2009), Chin. Med. J., 122, 326-330.
[Ohia 2010] Ohia, S.E.; Opere, C.A.; Monjok, E.M.; Kouamou, G.; Leday, A.M.; Njie-Mbye, Y.F. Role of hydrogen sulfide production in inhibitory action of L-cysteine on isolated porcine irides (2010), Curr. Eye Res., 35, 402-407.
[Martin 2010] Martin, G.R.; McKnight, G.W.; Dicay, M.S.; Coffin, C.S.; Ferraz, J.G.; Wallace, J.L. Hydrogen sulphide synthesis in the rat and mouse gastrointestinal tract (2010), Dig. Liver Dis., 42, 103-109.
[Tripatara 2009] Tripatara, P.; Patel, N.S.; Brancaleone, V.; Renshaw, D.; Rocha, J.; Sepodes, B.; Mota-Filipe, H.; Perretti, M.; Thiemermann, C. Characterisation of cystathionine gamma-lyase/hydrogen sulphide pathway in ischaemia/reperfusion injury of the mouse kidney: an in vivo study (2009), Eur. J. Pharmacol., 606, 205-209.
[Li 2009] Li, X.; Jin, H.; Bin, G.; Wang, L.; Tang, C.; Du, J. Endogenous hydrogen sulfide regulates pulmonary artery collagen remodeling in rats with high pulmonary blood flow (2009), Exp. Biol. Med., 234, 504-512.
[Irmler 2009] Irmler, S.; Schäfer, H.; Beisert, B.; Rauhut, D.; Berthoud, H. Identification and characterization of a strain-dependent cystathionine beta/gamma-lyase in Lactobacillus casei potentially involved in cysteine biosynthesis (2009), FEMS Microbiol. Lett., 295, 67-76.
[Nishimura 2009] Nishimura, S.; Fukushima, O.; Ishikura, H.; Takahashi, T.; Matsunami, M.; Tsujiuchi, T.; Sekiguchi, F.; Naruse, M.; Kamanaka, Y.; Kawabata, A. Hydrogen sulfide as a novel mediator for pancreatic pain in rodents (2009), Gut, 58, 762-770.
[Chiku 2009] Chiku, T.; Padovani, D.; Zhu, W.; Singh, S.; Vitvitsky, V.; Banerjee, R. H2S biogenesis by human cystathionine gamma-lyase leads to the novel sulfur metabolites lanthionine and homolanthionine and is responsive to the grade of hyperhomocysteinemia (2009), J. Biol. Chem., 284, 11601-11612.
[Singh 2009] Singh, S.; Padovani, D.; Leslie, R.A.; Chiku, T.; Banerjee, R. Relative contributions of cystathionine beta-synthase and gamma-cystathionase to H2S biogenesis via alternative trans-sulfuration reactions (2009), J. Biol. Chem., 284, 22457-22466.
[Elsey 2010] Elsey, D.J.; Fowkes, R.C.; Baxter, G.F. L-cysteine stimulates hydrogen sulfide synthesis in myocardium associated with attenuation of ischemia-reperfusion injury (2010), J. Cardiovasc. Pharmacol. Ther., 15, 53-59.
[Wang 2009] Wang, Q., Liu, H.R., Mu, Q., Rose, P., Zhu, Y.Z. S-propargyl-cysteine protects both adult rat hearts and neonatal cardiomyocytes from ischemia/hypoxia injury: the contribution of the hydrogen sulfide-mediated pathway (2009), J. Cardiovasc. Pharmacol., 54, 139-146.
[Stipanuk 2010] Stipanuk, M.H.; Ueki, I. Dealing with methionine/homocysteine sulfur: cysteine metabolism to taurine and inorganic sulfur (2010), J. Inherit. Metab. Dis., 34, 17-32.
[Huang 2009] Huang, S.; Chua, J.H.; Yew, W.S.; Sivaraman, J.; Moore, P.K.; Tan, C.H.; Deng, L.W. Site-directed mutagenesis on human cystathionine-gamma-lyase reveals insights into the modulation of H2S production (2009), J. Mol. Biol., 396, 708-718.
[Gadalla 2010] Gadalla, M.M.; Snyder, S.H. Hydrogen sulfide as a gasotransmitter (2010), J. Neurochem., 113, 14-26.
[Xia 2009] Xia, M.; Chen, L.; Muh, R.W.; Li, P.L.; Li, N. Production and actions of hydrogen sulfide, a novel gaseous bioactive substance, in the kidneys (2009), J. Pharmacol. Exp. Ther., 329, 1056-1062.
[Srilatha 2009] Srilatha, B.; Hu, L.; Adaikan, G.P.; Moore, P.K. Initial characterization of hydrogen sulfide effects in female sexual function (2009), J. Sex Med., 6, 1875-1884.
[Kang 2009] Kang, K.; Zhao, M.; Jiang, H.; Tan, G.; Pan, S.; Sun, X. Role of hydrogen sulfide in hepatic ischemia-reperfusion-induced injury in rats (2009), Liver Transpl., 15, 1306-1314.
[Kraus 2009] Kraus, J.P.; Hasek, J.; Kozich, V.; Collard, R.; Venezia, S.; Janosíková, B.; Wang, J.; Stabler, S.P.; Allen, R.; Jakobs, C.; Finn, C.T.; Chien, Y.H.; Hwu, W.L.; Hegele, R.A.; Mudd, S.H. Cystathionine gamma-lyase: Clinical, metabolic, genetic, and structural studies (2009), Mol. Genet. Metab., 97, 250-259.
[Perna 2009] Perna, A.F.; Luciano, M.G.; Ingrosso, D.; Pulzella, P.; Sepe, I.; Lanza, D.; Violetti, E.; Capasso, R.; Lombardi, C.; De Santo, N.G. Hydrogen sulphide-generating pathways in haemodialysis patients: a study on relevant metabolites and transcriptional regulation of genes encoding for key enzymes (2009), Nephrol. Dial. Transplant., 24, 3756-3763.
[Lee 2009b] Lee, M.; Schwab, C.; Yu, S.; McGeer, E.; McGeer, P.L. Astrocytes produce the antiinflammatory and neuroprotective agent hydrogen sulfide (2009), Neurobiol. Aging, 30, 1523-1534.
[Tyagi 2010] Tyagi, N.; Givvimani, S.; Qipshidze, N.; Kundu, S.; Kapoor, S.; Vacek, J.C.; Tyagi, S.C. Hydrogen sulfide mitigates matrix metalloproteinase-9 activity and neurovascular permeability in hyperhomocysteinemic mice (2010), Neurochem. Int., 56, 301-307.
[Kandil 2010] Kandil, S., Brennan, L., McBean, G.J. Glutathione depletion causes a JNK and p38MAPK-mediated increase in expression of cystathionine-gamma-lyase and upregulation of the transsulfuration pathway in C6 glioma cells (2010), Neurochem. Int., 56, 611-619.
[d’Emmanuele di Villa Bianca 2009] d’Emmanuele di Villa Bianca, R.; Sorrentino, R.; Maffia, P.; Mirone, V.; Imbimbo, C.; Fusco, F.; De Palma, R.; Ignarro, L.J.; Cirino, G. Hydrogen sulfide as a mediator of human corpus cavernosum smooth-muscle relaxation (2009), Proc. Natl. Acad. Sci. USA, 106, 4513-4518.
[Taniguchi 2009] Taniguchi, E.; Matsunami, M.; Kimura, T.; Yonezawa, D.; Ishiki, T.; Sekiguchi, F.; Nishikawa, H.,; Maeda, Y.; Ishikura, H.; Kawabata, A. Rhodanese, but not cystathionine-gamma-lyase, is associated with dextran sulfate sodium-evoked colitis in mice: a sign of impaired colonic sulfide detoxification? (2009), Toxicology, 264, 96-103.
[Bridges 2012] Bridges, C.C.; Krasnikov, B.F.; Joshee, L.; Pinto, J.T.; Hallen, A.; Li, J.; Zalups, R.K.; Cooper, A.J. New insights into the metabolism of organomercury compounds: mercury-containing cysteine S-conjugates are substrates of human glutamine transaminase K and potent inactivators of cystathionine gamma-lyase (2012), Arch. Biochem. Biophys., 517, 20-29.
[Jin 2011] Jin, Z.; Shen, J.; Qiao, Z.; Yang, G.; Wang, R.; Pei, Y. Hydrogen sulfide improves drought resistance in Arabidopsis thaliana (2011), Biochem. Biophys. Res. Commun., 414, 481-486.
[Hopwood 2014] Hopwood, E.M.; Ahmed, D.; Aitken, S.M. A role for glutamate-333 of Saccharomyces cerevisiae cystathionine gamma-lyase as a determinant of specificity (2014), Biochim. Biophys. Acta, 1844, 465-472.
[Reveal 2012] Reveal, B.S.; Paietta, J.V. Analysis of the sulfur-regulated control of the cystathionine gamma-lyase gene of Neurospora crassa (2012), BMC Res. Notes, 5, 339.
[Asimakopoulou 2013] Asimakopoulou, A.; Panopoulos, P.; Chasapis, C.T.; Coletta, C.; Zhou, Z.; Cirino, G.; Giannis, A.; Szabo, C.; Spyroulias, G.A.; Papapetropoulos, A. Selectivity of commonly used pharmacological inhibitors for cystathionine beta synthase (CBS) and cystathionine gamma lyase (CSE) (2013), Br. J. Pharmacol., 169, 922-932.
[Manna 2014] Manna, P.; Gungor, N.; McVie, R.; Jain, S.K. Decreased cystathionine-gamma-lyase (CSE) activity in livers of type 1 diabetic rats and peripheral blood mononuclear cells (PBMC) of type 1 diabetic patients (2014), J. Biol. Chem., 289, 11767-11778.
[Giordana 2014] Giordana, L.; Mantilla, B.S.; Santana, M.; Silber, A.M.; Nowicki, C. Cystathionine gamma-lyase, an enzyme related to the reverse transsulfuration pathway, is functional in Leishmania spp. (2014), J. Eukaryot. Microbiol., 61, 204-213.
[Chernyshev 2014] Chernyshev, A.; Kotsyuba, E. Cystathionine beta-synthase and cystathionine gamma-lyase in tissues of the nemertean Cerebratulus marginatus Renier, 1804 (nemertea) (2014), Russ. J. Mar. Biol., 40, 53-58.
[Yan 2017] Yan, W.; Stone, E.; Zhang, Y.J. Structural snapshots of an engineered cystathionine-gamma-lyase reveal the critical role of electrostatic interactions in the active site (2017), Biochemistry, 56, 876-885 .
[Maresi 2018] Maresi, E.; Janson, G.; Fruncillo, S.; Paiardini, A.; Vallone, R.; Dominici, P.; Astegno, A. Functional characterization and structure-guided mutational analysis of the transsulfuration enzyme cystathionine gamma-lyase from Toxoplasma gondii (2018), Int. J. Mol. Sci., 19, 2111 .
[Araki 2023] Araki, S.; Takata, T.; Ono, K.; Sawa, T.; Kasamatsu, S.; Ihara, H.; Kumagai, Y.; Akaike, T.; Watanabe, Y.; Tsuchiya, Y. Cystathionine gamma-lyase self-inactivates by polysulfidation during cystine metabolism (2023), Int. J. Mol. Sci., 24, 9982.